Eicosanoid Metabolism in an unnamed organism
Subsystem of Jerby2010_Liver_Metabolism (BioModels MODEL1009150002), a genome-scale metabolic model of an unnamed organism. It holds 2 reactions and 4 genes.

reaction | equation | compartment | EC | gene rule | PMID
PGS: Prostaglandin G/H synthase | arachidonic acid + H+ + Nicotinamide adenine dinucleotide phosphate - reduced + 2 O2 → H2O + Nicotinamide adenine dinucleotide phosphate + Prostaglandin H2 | cytoplasm | - | (5743.1) or (5742.1) | -
PGDI: Prostaglandin-H2 D-isomerase [Precursor] | Prostaglandin H2 ⇌ Prostaglandin D2 | cytoplasm | 5.3.99.2 | (5730.1) or (27306.1) | -